Neurosteroid biosynthesis from cholesterol
The role of neuroactive steroids in psychiatric and neurological disorders: Neurobiology and therapeutic perspectives. Graziano Pinna, et al. Neurosci Biobehav Rev. 2025 Dec;179(NA). PMC12959350, F1

CYP11A1 converts cholesterol to pregnenolone. On the left, the pregnane pathway yields progesterone (via 3β-HSD), then DHP (via 5α-reductase), allopregnanolone (via 3α-HSD), and allopregnanediol (via 20α-HSD); in parallel, progesterone forms DOC (via CYP21A2), which is reduced to DHDOC (via 5α-reductase) and then to THDOC (via 3α-HSD). On the right, the androstane pathway begins with CYP17A1 to form DHEA, which converts either to androstenedione (via 3β-HSD) then testosterone (via 17β-HSD), or to androstenediol (via 17β-HSD) then testosterone (via 3β-HSD). 5α-reductase yields androstanedione and DHT, which 3α-HSD converts to androsterone and 3α-androstanediol. A regulatory branch sulfates or desulfates pregnenolone and DHEA via SULT2A1 and STS, forming pregnenolone sulfate and DHEA sulfate. The yellow box highlights pregnanes; the blue box highlights androstanes.Abbreviations. CYP11A1, cholesterol side-chain cleavage enzyme; CYP17A1, 17α-hydroxylase/17,20-lyase; CYP21A2, 21-hydroxylase; 3β-HSD, 3β-hydroxysteroid dehydrogenase; 5αR, 5α-reductase; 3α-HSD, 3α-hydroxysteroid dehydrogenase; 20α-HSD, 20α-hydroxysteroid dehydrogenase; 17β-HSD, 17β-hydroxysteroid dehydrogenase; SULT2A1, hydroxysteroid sulfotransferase; STS, steroid sulfatase; PREGS, pregnenolone sulfate; DHEA, dehydroepiandrosterone; DHEAS, dehydroepiandrosterone sulfate; DOC, deoxycorticosterone; DHDOC, dihydrodeoxycorticosterone; THDOC, tetrahydrodeoxycorticosterone; DHP, dihydroprogesterone; AP, allopregnanolone; DHT, dihydrotestosterone

Possible Homo sapiens genes, matched automatically to the figure's text: XM, STS, CYP11A1, CYP17A1, CYP21A2
